Possible Homo sapiens genes, matched automatically to the figure's text: AIMP2, IL18, MAPK1, MAPK3, MAPK11, MAPK12, MAPK13, MAPK14, MAPK8, MAPK9, MAPK10, CRK, GRAP2, AHSA1, POLDIP2, NFKB1, IL6, IL13, CXCL8, IGHE

Caption: Schematic presentation showing the possible route of IL-6, IL-8, and IL-13 signaling. Endogenous IL-1β production may occur with immune challenge by cytokines, bacteria, and viruses, and any microtrauma in the body while epinephrine is released in states of stress or sympathetic nervous system activation. The pathways activated by these signals converge on IL-6, IL-8, and IL-13 genes to induce cytokine production that is greater than either signal alone. IL-1β activates the NF-κB pathway which leads to significant amounts of IL-6, IL-8, and IL-13 production. Epinephrine activates the p38 MAPK pathway which may activate other transcription factors or stabilize the IL-6, 8, and 13 mRNA. From our data it is evident that IL-1β and epinephrine do not combine to further activate NF-κB or the promotor activity of the IL-13 gene. The importance of IL-6, IL-8, and IL-13 are listed in the figure.
Paper: MAPK-dependent regulation of IL-1- and β-adrenoreceptor-induced inflammatory cytokine production from mast cells: Implications for the stress response. David S Chi, et al. BMC Immunol. 2004;5:22-22. PMC521685, F10
Pathway figure: Schematic presentation showing the possible route of IL-6, IL-8, and IL-13 signaling
